HPF1 (SGD:S000005515)
GO-CAM causal activity model. Organism: Saccharomyces cerevisiae S288C.

Annotated activities:
- HPF1 has no recorded molecular function [no data found: GO_REF:0000015]
- HPF1 acts in fungal-type cell wall organization [genetic interaction: PMID 11748726]
Other statements:
- HPF1 (located in cell periphery) [high throughput direct assay: PMID 26928762]
- HPF1 (located in extracellular region) [direct assay: PMID 11935221]
- HPF1 (located in fungal-type cell wall) [direct assay: PMID 11748726]